Pathway figure: Viperin Links Lipid Bodies To Immune Defense
Paper: Viperin Links Lipid Bodies To Immune Defense. Xiaomo Jiang, et al. Immunity. ;34(3):285-287. PMC3093412, F1
Possible Homo sapiens genes, matched automatically to the figure's text: TLR9, TLR7, MYD88, IRF7, IRAK4, IRAK1, TRAF6
Possible Mus musculus genes, matched automatically to the figure's text: Tlr9, Tlr7, Myd88, Irf7, Irak4, Irak1, Traf6

Caption: Detection of DNA and RNA in the lumen of endosomes by TLR9 and TLR7, respectively, triggers signal transduction cascades leading to the production of type-I interferons (IFN) and inflammatory cytokines. Distinct endosomes are formed during the process of endosome maturation, which accompanies the process of TLR activation (e.g., TLR9 is activated by proteolytic processing in acidified endosomes), and the recruitment of signaling proteins including MyD88, IRAK4, IRAK1, TRAF6 and TRAF3. Recruitment of these proteins to distinct endosomes leads to the activation of NF-κB and IRF7, which in turn govern the production of inflammatory cytokines and IFN, respectively. Secreted IFN binds to IFN receptor and activates the JAK-STAT pathway to induce many IFN-stimulated genes (ISGs). One of these ISGs is Viperin, which is localized on the cytosolic surface of lipid bodies. Viperin assembles a signaling complex on lipid bodies, greatly facilitating IRF7 activation, thereby contributing to high levels of IFNα production in pDCs.
